Equation: N(4)-(alpha-D-Man-(1->2)-alpha-D-Man-(1->2)-alpha-D-Man-(1->3)-[alpha-D-Man-(1->3)-[alpha-D-Man-(1->2)-alpha-D-Man-(1->6)]-alpha-D-Man-(1->6)]-beta-D-Man-(1->4)-beta-D-GlcNAc-(1->4)-beta-D-GlcNAc)-L-asparaginyl-[protein] (N-glucan mannose isomer 8A1,2,3B1,3) + H2O = N(4)-(alpha-D-Man-(1->2)-alpha-D-Man-(1->2)-alpha-D-Man-(1->3)-[alpha-D-Man-(1->3)-[alpha-D-Man-(1->6)]-alpha-D-Man-(1->6)]-beta-D-Man-(1->4)-beta-D-GlcNAc-(1->4)-beta-D-GlcNAc)-L-asparaginyl-[protein] (N-glucan mannose isomer 7A1,2,3B3) + beta-D-mannose
Left side:
- N(4)-(alpha-D-Man-(1->2)-alpha-D-Man-(1->2)-alpha-D-Man-(1->3)-[alpha-D-Man-(1->3)-[alpha-D-Man-(1->2)-alpha-D-Man-(1->6)]-alpha-D-Man-(1->6)]-beta-D-Man-(1->4)-beta-D-GlcNAc-(1->4)-beta-D-GlcNAc)-L-asparaginyl-[protein] (N-glucan mannose isomer 8A1,2,3B1,3): GENERIC:14358; reactive part N(4)-{alpha-D-Man-(1->2)-alpha-D-Man-(1->2)-alpha-D-Man-(1->3)-[alpha-D-Man-(1->3)-[alpha-D-Man-(1->2)-alpha-D-Man-(1->6)]-alpha-D-Man-(1->6)]-beta-D-Man-(1->4)-beta-D-GlcNAc-(1->4)-beta-D-GlcNAc}-L-Asn residue (CHEBI:60628)
- H2O [water]: CHEBI:15377; formula H2O, charge 0; SMILES O
Right side:
- N(4)-(alpha-D-Man-(1->2)-alpha-D-Man-(1->2)-alpha-D-Man-(1->3)-[alpha-D-Man-(1->3)-[alpha-D-Man-(1->6)]-alpha-D-Man-(1->6)]-beta-D-Man-(1->4)-beta-D-GlcNAc-(1->4)-beta-D-GlcNAc)-L-asparaginyl-[protein] (N-glucan mannose isomer 7A1,2,3B3): GENERIC:14363; reactive part N(4)-(alpha-D-Man-(1->2)-alpha-D-Man-(1->2)-alpha-D-Man-(1->3)-[alpha-D-Man-(1->3)-[alpha-D-Man-(1->6)]-alpha-D-Man-(1->6)]-beta-D-Man-(1->4)-beta-D-GlcNAc-(1->4)-beta-D-GlcNAc)-L-Asn residue (CHEBI:139499)
- beta-D-mannose [β-D-mannose]: CHEBI:28563; formula C6H12O6, charge 0; SMILES OC[C@H]1O[C@@H](O)[C@@H](O)[C@@H](O)[C@@H]1O
Reaction SMILES (left to right): *N[C@@H](CC(=O)N[C@@H]1O[C@H](CO)[C@@H](O[C@@H]2O[C@H](CO)[C@@H](O[C@@H]3O[C@H](CO[C@H]4O[C@H](CO[C@H]5O[C@H](CO)[C@@H](O)[C@H](O)[C@@H]5O[C@H]5O[C@H](CO)[C@@H](O)[C@H](O)[C@@H]5O)[C@@H](O)[C@H](O[C@H]5O[C@H](CO)[C@@H](O)[C@H](O)[C@@H]5O)[C@@H]4O)[C@@H](O)[C@H](O[C@H]4O[C@H](CO)[C@@H](O)[C@H](O)[C@@H]4O[C@H]4O[C@H](CO)[C@@H](O)[C@H](O)[C@@H]4O[C@H]4O[C@H](CO)[C@@H](O)[C@H](O)[C@@H]4O)[C@@H]3O)[C@H](O)[C@H]2NC(C)=O)[C@H](O)[C@H]1NC(C)=O)C(*)=O.[H]O[H]>>*N[C@@H](CC(=O)N[C@@H]1O[C@H](CO)[C@@H](O[C@@H]2O[C@H](CO)[C@@H](O[C@@H]3O[C@H](CO[C@H]4O[C@H](CO[C@H]5O[C@H](CO)[C@@H](O)[C@H](O)[C@@H]5O)[C@@H](O)[C@H](O[C@H]5O[C@H](CO)[C@@H](O)[C@H](O)[C@@H]5O)[C@@H]4O)[C@@H](O)[C@H](O[C@H]4O[C@H](CO)[C@@H](O)[C@H](O)[C@@H]4O[C@H]4O[C@H](CO)[C@@H](O)[C@H](O)[C@@H]4O[C@H]4O[C@H](CO)[C@@H](O)[C@H](O)[C@@H]4O)[C@@H]3O)[C@H](O)[C@H]2NC(C)=O)[C@H](O)[C@H]1NC(C)=O)C(*)=O.OC[C@H]1O[C@@H](O)[C@@H](O)[C@@H](O)[C@@H]1O
Status: approved, chemically balanced.

Enzymes curated in Swiss-Prot (1 proteins, 1 organisms):
- Saccharomyces cerevisiae (strain ATCC 204508 / S288c) (Baker's yeast): MNL1 (P38888; experimental; PMID:19124653, PMID:21700223)

Literature: PMID:21979948, PMID:11254655, PMID:11375935, PMID:19181540, PMID:19124653, PMID:19111666

Enzyme classification: EC 3.2.1.210, endoplasmic reticulum Man8GlcNAc2 1,2-alpha-mannosidase
Cross-references: MetaCyc RXN-18916
Rhea entry RHEA:56044.
